Organism: Escherichia coli O8 (strain IAI1)

Member: Glycogen synthase, gene glgA (ECIAI1_3575), UniProt B7M2J2, EC 2.4.1.21
  [(1->4)-alpha-D-glucosyl](n) + ADP-alpha-D-glucose = [(1->4)-alpha-D-glucosyl](n+1) + ADP + H(+) [RHEA:18189]
  Evidence for the pathway: by sequence model
Member: Glucose-1-phosphate adenylyltransferase, gene glgC (ECIAI1_3576), UniProt B7M2J3, EC 2.7.7.27
  alpha-D-glucose 1-phosphate + ATP + H(+) = ADP-alpha-D-glucose + diphosphate [RHEA:12120]
  Regulation: Allosterically activated by fructose-1,6-bisphosphate (F16BP) and inhibited by AMP.
  Function: Involved in the biosynthesis of ADP-glucose, a building block required for the elongation reactions to produce glycogen. Catalyzes the reaction between ATP and alpha-D-glucose 1-phosphate (G1P) to produce pyrophosphate and ADP-Glc.
  Evidence for the pathway: by sequence model

Pathway: glycogen biosynthesis (glycan biosynthesis) in Escherichia coli O8 (strain IAI1).
